Organism: Histophilus somni (strain 2336) (Haemophilus somnus)

Member: Acyl carrier protein, gene acpP (HSM_0035), UniProt B0UUZ3
  Location: Cytoplasm
  Function: Carrier of the growing fatty acid chain in fatty acid biosynthesis.
  Evidence for the pathway: by sequence model
Member: Beta-ketoacyl-[acyl-carrier-protein] synthase III, gene fabH (HSM_0032), UniProt B0UUZ0, EC 2.3.1.180
  malonyl-[ACP] + acetyl-CoA + H(+) = 3-oxobutanoyl-[ACP] + CO2 + CoA [RHEA:12080]
  Location: Cytoplasm
  Evidence for the pathway: by sequence model

Pathway: fatty acid biosynthesis (lipid metabolism) in Histophilus somni (strain 2336) (Haemophilus somnus).
